Enzyme: Bacillus subtilis ribonuclease
EC 4.6.1.22
Class: Lyases > Phosphorus-oxygen lyases > Phosphorus-oxygen lyases (only sub-subclass identified to date)
Systematic name: [RNA] 5'-hydroxy-ribonucleotide-3'-[RNA fragment]-lyase (cyclicizing; [RNA fragment]-3'- nucleoside -2',3'-cyclophosphate-forming)
Also called: Proteus mirabilis RNase; ribonucleate nucleotido-2'-transferase (cyclizing); bacterial RNA lyase; Bacillus subtilis intracellular ribonuclease

Reaction
RNA = a 5'-hydroxy-ribonucleotide + n nucleoside-2',3'-cyclophosphates

Substrates
RNA

Products
5'-hydroxy-ribonucleotide; nucleoside-2',3'-cyclophosphates

Comment
This enzyme catalyses endonucleolytic cleavage to 2',3'-cyclic nucleotides. The cyclic products may be hydrolysed to the corresponding 3'-phosphates by 2',3'-cyclic-nucleotide 2'-phosphodiesterase (EC 3.1.4.16). The enzyme from B. subtilis is inhibited by ATP.

History
EC 4.6.1.22 created 1978 as EC 3.1.27.2, transferred 2018 to EC 4.6.1.22

References
NISHIMURA S and MARUO B. Intracellular ribonuclease from Bacillus subtilis. Biochim Biophys Acta 40:355-7 (1960) PMID:13854124
Yamasaki M and Arima K. Regulation of intracellular ribonuclease of Bacillus subtilis by ATP and ADP. Biochim Biophys Acta 139:202-4 (1967) PMID:4962137
Yamasaki M and Arima K. Intracellular ribonuclease of Bacillus subtilis; specific inhibition by ATP and dATP. Biochem Biophys Res Commun 37:430-6 (1969) PMID:4981632
Center MS and Behal FJ. Studies on the ribonuclease activity of Proteus mirabilis. Biochim Biophys Acta 151:698-9 (1968) PMID:4296400
